A human gene variant entry

Variations
  mutations; OmimVar: 609051

Networks
  NLR signaling (nt06521)

Diseases
  Inflammatory bowel disease (IBD) (H01227)

The variant described above: CARD8 mutation
KEGG variant 22900v1, Homo sapiens
Type: Loss of function
Gene: CARD8  caspase recruitment domain family member 8

References
  Mao L et al. The Role of NLRP3 and IL-1beta in the Pathogenesis of Inflammatory Bowel Disease. Front Immunol 9:2566 (2018) PMID:30455704
  Mao L et al. Loss-of-function CARD8 mutation causes NLRP3 inflammasome activation and Crohn's disease. J Clin Invest 128:1793-1806 (2018) PMID:29408806
